Possible Homo sapiens genes, matched automatically to the figure's text: GPX4, SLC7A11, NOX4, SMAD3

Caption: SiO influences fibrosis in HTMCs via ferroptosis induction. Following PPV and vitreous tamponade with SiO, SiO enters the anterior chamber and infiltrates HTMCs. It induces ferroptosis in HTMCs through the ROS/NOX4/Smad3 signaling pathway, ultimately promoting fibrosis of the HTMCs and contributing to the development of elevated IOP
Paper: Silicone Oil Affects Fibrosis of Human Trabecular Meshwork Cells by Upregulating Ferroptosis Through a ROS/NOX4/Smad3 Axis. Jing Wang, et al. Invest Ophthalmol Vis Sci. 2025 Mar;66(3). PMC11918095, F7
Pathway figure: SiO influences fibrosis in HTMCs via ferroptosis induction
